Glyceollin (cpd01174) in ModelSEED biochemistry

formula C20H18O5, charge 0, mass 338.0; SMILES CC1(C)C=Cc2c(ccc3c2OC[C@@]2(O)c4ccc(O)cc4O[C@@H]32)O1; InChIKey YIFYYPKWOQSCRI-AZUAARDMSA-N

Synonyms: (-)-Glyceollin I; (-)-glyceollin I; (6aS,11aS)-2,2-dimethyl-2H,6H-[1]benzofuro[3,2-c]pyrano[2,3-h]chromene-6a,9(11aH)-diol; glyceollin I

KEGG C01701; MetaCyc CPD-4405; ChEBI 16470

Formed in:
- DMAPP + (-)-Glycinol => PPi + 2 H+ + Glyceollin (rxn02471, EC 2.5.1.36)
- NADPH + O2 + H+ + 4-Dimethylallylglycinol => 2 H2O + NADP + Glyceollin (rxn04976, EC 1.14.13.85)
- NADPH + O2 + H+ + Glyceocarpin => 2 H2O + NADP + Glyceollin (rxn07250, EC 1.14.13.85)
- O2 + 4-Dimethylallylglycinol + Reduced flavin <=> 2 H2O + H+ + Glyceollin + Flavin (rxn44520, EC 1.14.14.135)
- O2 + 4-Dimethylallylglycinol + reduced [NADPH--hemoprotein reductase] <=> 2 H2O + H+ + Glyceollin + oxidized [NADPH--hemoprotein reductase] (rxn49511)